MNXR197193: RXN-9828.c

Reaction: calciol (MNXM1364326) = heat (MNXM18308) + previtamin D3 (MNXM727723)
Not balanced or not checked.

The same reaction in each source database:
- ModelSEED rxn25869 (RXN-9828.c): Previtamin D(3) + deltaH = Vitamin D3
